Curated chemical-gene interactions, Comparative Toxicogenomics Database
Organism: Rattus norvegicus

The compound results in increased expression of protein:
- Acta2, Col1a1, Fn1, S100a4, Vim, Wnt1 (PMID 32547719)

The compound results in decreased expression of protein:
- Cdh1, Smad7 (PMID 32547719)

The compound results in increased phosphorylation of protein:
- Smad3 (PMID 32547719)

Interactions in context:
- alisol B 23-acetate inhibits the reaction [the compound results in increased expression of ACTA2 protein] (PMID 32547719)
- alisol B 23-acetate inhibits the reaction [the compound results in decreased expression of CDH1 protein] (PMID 32547719)
- alisol B 23-acetate inhibits the reaction [the compound results in increased expression of COL1A1 protein] (PMID 32547719)
- alisol B 23-acetate inhibits the reaction [the compound results in increased expression of and results in increased phosphorylation of CTNNB1 protein] (PMID 32547719)
- the compound results in increased expression of and results in increased phosphorylation of CTNNB1 protein (PMID 32547719)
- alisol B 23-acetate inhibits the reaction [the compound results in increased expression of FN1 protein] (PMID 32547719)
- alisol B 23-acetate inhibits the reaction [the compound results in increased expression of S100A4 protein] (PMID 32547719)
- alisol B 23-acetate inhibits the reaction [the compound results in increased phosphorylation of SMAD3 protein] (PMID 32547719)
- alisol B 23-acetate inhibits the reaction [the compound results in decreased expression of SMAD7 protein] (PMID 32547719)
- alisol B 23-acetate inhibits the reaction [the compound results in increased expression of VIM protein] (PMID 32547719)
- alisol B 23-acetate inhibits the reaction [the compound results in increased expression of WNT1 protein] (PMID 32547719)

Compound: Transforming Growth Factor beta1 (MeSH D053773)
